Reaction catalysed:
- heme b + 5 AH2 + 4 O2 + 2 H(+) = delta-staphylobilin + Fe(2+) + formaldehyde + 5 A + 4 H2O
- heme b + 5 AH2 + 4 O2 + 2 H(+) = beta-staphylobilin + Fe(2+) + formaldehyde + 5 A + 4 H2O
Rhea reactions: heme b + 5 AH2 + 4 O2 + 2 H(+) = delta-staphylobilin + Fe(2+) + formaldehyde + 5 A + 4 H2O (RHEA:37039); heme b + 5 AH2 + 4 O2 + 2 H(+) = beta-staphylobilin + Fe(2+) + formaldehyde + 5 A + 4 H2O (RHEA:37363)

Swiss-Prot proteins (25 in 16 organisms):
- Staphylococcus aureus (strain COL): isdG (Q5HGU8), isdI (Q5HJK5)
- Staphylococcus aureus (strain MRSA252): isdG (Q6GHV0), isdI (Q6GKE0)
- Staphylococcus aureus (strain MSSA476): isdG (Q6GA79), isdI (Q6GCW1)
- Staphylococcus aureus (strain MW2): isdG (Q8NX62), isdI (Q7A1Y8)
- Staphylococcus aureus (strain Mu3 / ATCC 700698): isdI (A7WXE5)
- Staphylococcus aureus (strain Mu50 / ATCC 700699): isdG (Q99UW8), isdI (Q99X56)
- Staphylococcus aureus (strain N315): isdG (Q7A649), isdI (Q7A827)
- Staphylococcus aureus (strain NCTC 8325 / PS 47): isdG (Q2FZE2), isdI (Q2G1J2)
- Staphylococcus aureus (strain Newman): isdG (A6QG37), isdI (A6QDF1)
- Staphylococcus aureus (strain USA300 / TCH1516): isdG (A8Z1R5)
- Staphylococcus aureus (strain USA300): isdG (Q2FHU5), isdI (Q2FK96)
- Staphylococcus aureus (strain bovine RF122 / ET3-1): isdG (Q2YX89)
- Staphylococcus epidermidis (strain ATCC 12228 / FDA PCI 1200): isdG (Q8CRK4)
- Staphylococcus epidermidis (strain ATCC 35984 / DSM 28319 / BCRC 17069 / CCUG 31568 / BM 3577 / RP62A): isdG (Q5HM56)
- Staphylococcus haemolyticus (strain JCSC1435): isdG (Q4L849)
- Staphylococcus saprophyticus subsp. saprophyticus (strain ATCC 15305 / DSM 20229 / NCIMB 8711 / NCTC 7292 / S-41): isdG (Q49ZB8)

This is EC 1.14.99.48, heme oxygenase (staphylobilin-producing).
Other names: heme oxidase; heme oxygenase; heme oxygenase (decyclizing)
Class: Oxidoreductases (EC 1.-.-.-) > Acting on paired donors, with incorporation or reduction of molecular oxygen. The oxygen incorporated need not be derived from O2 (EC 1.14.-.-) > Miscellaneous (EC 1.14.99.-)
Comments:
- This enzyme, which is found in some pathogenic bacteria, is involved in an iron acquisition system that catabolizes the host's hemoglobin.
- The two enzymes from the bacterium Staphylococcus aureus, encoded by the isdG and isdI genes, produce 67.5 % and 56.2 % delta-staphylobilin, respectively.
